SERPINC1 (serpin peptidase inhibitor, clade C (antithrombin), member 1)
Signalling relations curated in SPIKE. Organism: Homo sapiens.

Member of: thrombin:antithrombin III:heparin (complex)
Upstream: HNF4A regulates (effect not stated) SERPINC1 by transcription regulation [Tremp 1995, PMID 7758957]
Downstream: SERPINC1 inhibits (-) F2. Extracted automatically from Kegg XML filespath:hsa04610
Downstream: SERPINC1 inhibits (-) F10. Extracted automatically from Kegg XML filespath:hsa04610
Downstream: SERPINC1 inhibits (-) F9. Extracted automatically from Kegg XML filespath:hsa04610
Downstream: SERPINC1 inhibits (-) F11. Extracted automatically from Kegg XML filespath:hsa04610
Interacts with: PLCG1 [PMID 17474147]; F2 (Y2H) [PMID 17145710]